Reaction catalysed:
- 4-amino-2-methyl-5-(phosphooxymethyl)pyrimidine + ATP = 4-amino-2-methyl-5-(diphosphooxymethyl)pyrimidine + ADP
Rhea reactions: 4-amino-2-methyl-5-(phosphooxymethyl)pyrimidine + ATP = 4-amino-2-methyl-5-(diphosphooxymethyl)pyrimidine + ADP (RHEA:19893)
Cofactors recorded on its proteins: Mg(2+) (3)
Pathways recorded on its proteins:
- Cofactor biosynthesis; thiamine diphosphate biosynthesis; 4-amino-2-methyl-5-diphosphomethylpyrimidine from 5-amino-1-(5-phospho-D-ribosyl)imidazole (53)
- Cofactor biosynthesis; thiamine diphosphate biosynthesis; thiamine phosphate from 4-amino-2-methyl-5-diphosphomethylpyrimidine and 4-methyl-5-(2-phosphoethyl)-thiazole (5)

Swiss-Prot proteins (29 in 26 organisms):
- Aquifex aeolicus (strain VF5): thiD (O67772)
- Bacillus subtilis (strain 168): thiD (O31620)
- Corynebacterium efficiens (strain DSM 44549 / YS-314 / AJ 12310 / JCM 11189 / NBRC 100395): thiED (Q8FTH8)
- Corynebacterium glutamicum (strain ATCC 13032 / DSM 20300 / JCM 1318 / BCRC 11384 / CCUG 27702 / LMG 3730 / NBRC 12168 / NCIMB 10025 / NRRL B-2784 / 534): theD (Q8NQH1)
- Escherichia coli (strain K12): thiD (P76422)
- Geobacter sulfurreducens (strain ATCC 51573 / DSM 12127 / PCA): thiDE (P61422)
- Haemophilus influenzae (strain ATCC 51907 / DSM 11121 / KW20 / Rd): thiD (P44697)
- Helicobacter pylori (strain ATCC 700392 / 26695) (Campylobacter pylori): thiD (O25515)
- Helicobacter pylori (strain J99 / ATCC 700824) (Campylobacter pylori J99): thiD (Q9ZL00)
- Methanocaldococcus jannaschii (strain ATCC 43067 / DSM 2661 / JAL-1 / JCM 10045 / NBRC 100440) (Methanococcus jannaschii): thiDN (Q57688)
- Mycobacterium bovis (strain ATCC BAA-935 / AF2122/97): thiD (P66914)
- Mycobacterium leprae (strain TN): thiD (Q9ZBL1)
- Mycobacterium tuberculosis (strain ATCC 25618 / H37Rv): thiD (P9WG77)
- Mycobacterium tuberculosis (strain CDC 1551 / Oshkosh): thiD (P9WG76)
- Rhizobium meliloti (strain 1021) (Ensifer meliloti) (Sinorhizobium meliloti): thiD (P56904)
- Saccharomyces cerevisiae (strain ATCC 204508 / S288c) (Baker's yeast): THI20 (Q08224), THI21 (Q08975)
- Salmonella typhimurium (strain LT2 / SGSC1412 / ATCC 700720): thiD (P55882)
- Schizosaccharomyces pombe (strain 972 / ATCC 24843) (Fission yeast): SPBP8B7.17c (O94265), SPBP8B7.18c (O94266), SPCC18B5.05c (Q9USL6)
- Staphylococcus aureus (strain MRSA252): thiD (Q6GEY2)
- Staphylococcus aureus (strain MSSA476): thiD (Q6G7L7)
- Staphylococcus aureus (strain MW2): thiD (Q8NVH3)
- Staphylococcus aureus (strain Mu50 / ATCC 700699): thiD (P66915)
- Staphylococcus aureus (strain N315): thiD (P99124)
- Streptomyces coelicolor (strain ATCC BAA-471 / A3(2) / M145): thiD (Q9ZBR6)
- Synechococcus elongatus (strain ATCC 33912 / PCC 7942 / FACHB-805) (Anacystis nidulans R2): thiD (O85786)
- Thermotoga maritima (strain ATCC 43589 / DSM 3109 / JCM 10099 / NBRC 100826 / MSB8): thiDN (Q9WZP7)

This is EC 2.7.4.7, phosphooxymethylpyrimidine kinase.
Other names: hydroxymethylpyrimidine phosphokinase; phosphomethylpyrimidine kinase
Class: Transferases (EC 2.-.-.-) > Transferring phosphorus-containing groups (EC 2.7.-.-) > Phosphotransferases with a phosphate group as acceptor (EC 2.7.4.-)
